ethyl vanillin
Mus musculus, Comparative Toxicogenomics Database, MeSH C045941

Ethyl vanillin results in increased activity of protein:
- Trpv3 (PMID 16617338)

Interactions in context:
- ethyl vanillin binds to and results in increased activity of OR5D18 protein (PMID 15716417)
- [ethyl vanillin binds to and results in increased activity of OR5D18 protein] which results in increased transport of Calcium (PMID 15716417)

Effects on cell and tissue processes:
- ethyl vanillin results in decreased cellular metabolic process, in Neural Stem Cells (PMID 30808901)
